A compound

[Properties]
  Sequence: Gly Met Asp Ser Leu Ala Phe Ser Gly Gly Leu-NH2
  Type: Peptide
  Organism: Aplysia californica [UP:BUCC_APLCA]

This compound is Buccalin.
KEGG compound C15862

[Cross-references]
  PubChem: 47205182
  ChEBI: 80136
  NIKKAJI: J490.158D
